Organism: Caulobacterales
Source: RegPrecise 3
Regulator type: Transcription factor
Regulation mode: activator (repressor)
Genomes: Caulobacter sp. K31 (4 genes); Phenylobacterium zucineum HLK1 (7 genes)
Most common sites: ACCTTCCCATGATGGGAGGGA, TCCTTCCCATCATTGGAATCT, ACCTTGCCATGATGGGAAGCC, ACCTTCCCACTATTGGAAGGT, ACCCTCCCACTGTGGGAAGCT, ACCCTCCCATGGTGGGAAACT

Regulated gene orthologs, most conserved first:
- copA (Copper-translocating P-type ATPase (EC 3.6.3.4)): 2 of 2 genomes (Caul_2317, PHZ_c1469)
- cueR (Copper-responsive transcriptional regulator, MerR family): 2 of 2 genomes (Caul_2318, PHZ_c1468)
- copZ (Copper chaperone): 2 of 2 genomes (Caul_2321, PHZ_c1479)
- cueO (Multicopper oxidase): 1 of 2 genomes (Caul_2311)
- copC (Copper resistance protein): 1 of 2 genomes (PHZ_c1481)
- copD (Putative copper export protein): 1 of 2 genomes (PHZ_c1480)

Regulog: CueR - Caulobacterales
Biological process: Copper resistance
Effector: Copper ion, (Cu+)
Regulator family: MerR
